tridemorph
Mus musculus, Comparative Toxicogenomics Database, MeSH C015554

Tridemorph results in increased expression of mRNA:
- Gata4, Msmo1, Nes, Pou5f1 (PMID 34737147)

Tridemorph results in decreased expression of mRNA:
- Myh6, Nkx2-5 (PMID 34737147)

Tridemorph affects the expression of mRNA:
- Cyp26a1 (PMID 34737147)

Tridemorph results in decreased expression of protein:
- Myh14 (PMID 34737147)

Effects on cell and tissue processes:
- tridemorph results in increased negative regulation of cardiac muscle cell contraction, in Embryonic Stem Cells, Myocytes, Cardiac, Embryoid Bodies (PMID 34737147)
- tridemorph results in increased negative regulation of cardiac muscle cell differentiation, in Embryonic Stem Cells, Myocytes, Cardiac, Embryoid Bodies (PMID 34737147)
- tridemorph results in increased negative regulation of cell population proliferation, in Embryonic Stem Cells (PMID 34737147)
- tridemorph results in decreased neuron projection morphogenesis, in Embryonic Stem Cells, Myocytes, Cardiac, Embryoid Bodies (PMID 34737147)
